Curated chemical-gene interactions, Comparative Toxicogenomics Database
Organism: Solenopsis invicta

The compound results in increased activity of protein:
- HSTRPA (PMID 29445768)

Interactions in context:
- [the compound results in increased activity of HSTRPA protein] which results in increased uptake of Calcium (PMID 29445768)

Effects on cell and tissue processes:
- [[the compound results in increased activity of HSTRPA protein] which results in increased detection of chemical stimulus involved in sensory perception of pain] which results in increased behavioral response to chemical pain, in Body Regions (PMID 29445768)
- [the compound results in increased activity of HSTRPA protein] which results in increased detection of chemical stimulus involved in sensory perception of pain, in Body Regions (PMID 29445768)

Compound: caryophyllene (MeSH C024714)
